Organism: Campylobacter lari (strain RM2100 / D67 / ATCC BAA-1060)

Sub-pathway: dUMP from dCTP (dUTP route)
Step 1 of 2: dCTP deaminase, gene dcd (Cla_1297), UniProt B9KDH6, EC 3.5.4.13
  dCTP + H2O + H(+) = dUTP + NH4(+) [RHEA:22680]
  Function: Catalyzes the deamination of dCTP to dUTP.
  Evidence for the pathway: by sequence model

Pathway: dUMP biosynthesis (pyrimidine metabolism) in Campylobacter lari (strain RM2100 / D67 / ATCC BAA-1060).
